MNXR165145: reaction in the MetaNetX namespace

Reaction: CO2 (MNXM13) + 3-Methylbutyraldehyde oxime (MNXM8119) + H2O (WATER) = H(+) (MNXM1) + N,N-dihydroxy-L-leucine (MNXM819559)
Mass and charge balanced.

The same reaction in each source database:
- MetaCyc RXN-20909: N,N-dihydroxy-L-leucine + H+ => (E)-3-methylbutanal oxime + CO2 + H2O
